glyoxylate reductase (NADP+)
EC 1.1.1.79
Class: Oxidoreductases > Acting on the CH-OH group of donors > With NAD+ or NADP+ as acceptor
Systematic name: glycolate:NADP+ oxidoreductase
Also called: NADPH-glyoxylate reductase; glyoxylate reductase (NADP)

Reaction
  glycolate + NADP+ = glyoxylate + NADPH + H+

Reactions in KEGG
  (R)-Lactaldehyde + NAD+ <=> Methylglyoxal + NADH + H+ (R02527)
  D-Glycerate + NADP+ <=> Hydroxypyruvate + NADPH + H+ (R01392)
  Glycolate + NADP+ <=> Glyoxylate + NADPH + H+ (R00465)

Substrates
  glycolate; NADP+

Products
  glyoxylate; NADPH; H+

Pathways
  Pyruvate metabolism (map00620)
  Glyoxylate and dicarboxylate metabolism (map00630)
  Metabolic pathways (map01100)
  Biosynthesis of secondary metabolites (map01110)
  Microbial metabolism in diverse environments (map01120)

Comment
  Also reduces hydroxypyruvate to glycerate; has some affinity for NAD+.

Orthologs
  glyoxylate/succinic semialdehyde reductase (GLYR, K18121): Arabidopsis GLYR2, GLYR1
  glyoxylate/hydroxypyruvate reductase (GRHPR, K00049): human GRHPR
  glyoxylate/hydroxypyruvate reductase (HPR2_3, K15919): Arabidopsis HPR3, AT1G79870
  glyoxylate/hydroxypyruvate/2-ketogluconate reductase (ghrB, K00090): E. coli ghrB
  glyoxylate/hydroxypyruvate reductase (ghrA, K12972): E. coli ghrA

History
  EC 1.1.1.79 created 1972

References
  Cartwright LN and Hullin RP. Purification and properties of two glyoxylate reductases from a species of Pseudomonas. Biochem J 101:781-791 (1966) PMID:16742459
  Kleczkowski LA et al. Purification and characterization of a novel NADPH(NADH)-dependent glyoxylate reductase from spinach leaves. Comparison of immunological properties of leaf glyoxylate reductase and hydroxypyruvate reductase. Biochem J 239:653-9 (1986) PMID:3548703
